Reaction: Gellan (MNXM731871) = beta-D-Delta(4)-GlcA-(1->4)-beta-D-Glc-(1->4)-alpha-L-Rha-(1->3)-D-Glc (MNXM737220)
Not balanced or not checked.
Compounds:
- Gellan (MNXM731871; seedM:cpd27145), C48H74O41*2, charge -2, SMILES [*]O[C@@H]1O[C@@H](C)[C@H](O[C@@H]2O[C@H](CO)[C@@H](O[C@@H]3O[C@H](C(=O)[O-])[C@@H](O[C@@H]4O[C@H](CO)[C@@H](O)[C@H](O[C@@H]5O[C@@H](C)[C@H](O[C@@H]6O[C@H](CO)[C@@H](O[C@@H]7O[C@H](C(=O)[O-])[C@@H](O[C@@H]8O[C@H](CO)[C@@H](O)[C@H](O[*])[C@H]8O)[C@H](O)[C@H]7O)[C@H](O)[C@H]6O)[C@@H](O)[C@H]5O)[C@H]4O)[C@H](O)[C@H]3O)[C@H](O)[C@H]2O)[C@@H](O)[C@H]1O
- beta-D-Delta(4)-GlcA-(1->4)-beta-D-Glc-(1->4)-alpha-L-Rha-(1->3)-D-Glc (MNXM737220; chebi:134390), C24H37O20, charge -1, SMILES C[C@@H]1O[C@@H](O[C@H]2[C@H](O)[C@@H](CO)OC(O)[C@@H]2O)[C@H](O)[C@H](O)[C@H]1O[C@@H]1O[C@H](CO)[C@@H](O[C@@H]2OC(C(=O)[O-])=C[C@H](O)[C@H]2O)[C@H](O)[C@H]1O

The same reaction in each source database:
- ModelSEED: Gellan = beta-D-4-Deoxy-delta4-GlcA-(1->4)-beta-D-Glc-(1->4)-alpha-L-Rha-(1->3)-beta-D-Glc

Names: gellan lyase; RXN-12269.c; gellan beta-D-glucopyranosyl-(1->4)-D-glucopyranosyluronate lyase
EC numbers: 4.2.2.25 (gellan lyase)
Source identifiers: ModelSEED rxn22731
MetaNetX MNXR176350
